Increase,  impairment of cuticle sclerotization leads to Increase, Incomplete ecdysis
Key event relationship 2748, AOP-Wiki
Upstream event: Increase,  impairment of cuticle sclerotization
Downstream event: Increase, Incomplete ecdysis

Part of:
- Doda decarboxylase leading to mortality (AOP 466)